A glycan

## Properties
* Mass: 1625.5
* Composition: (Gal)4 (GalNAc)1 (GlcNAc)3 (LFuc)1

Name of this glycan: (Gal)4 (GalNAc)1 (GlcNAc)3 (LFuc)1
KEGG glycan G04917

## Cross-references
* CCSD
* GlyTouCan: G85284LO
* JCGGDB: JCGG-STR011293
